Pathway figure: Wnt signaling pathway and targeted therapy in PH
Paper: Signaling pathways and targeted therapy for pulmonary hypertension. Joseph Adu-Amankwaah, et al. Signal Transduct Target Ther. 2025;10(NA). PMC12209467, F7
Automatic matches of the figure's words to Homo sapiens gene names (unchecked): CTNNB1, TWIST1, TCF4, EGR2, LRP5, LRP6, PCNA, BAX, FZD7, FN1, CDC42, ROR2

Caption: Wnt signaling pathway and targeted therapy in PH. In hypoxia-PH, hyperoxia and IPAH, the Wnt/β-catenin pathway is activated, binding to the transcription factor TCF4 and leading to pro-proliferative and anti-apoptotic effects. Activated Wnt/β-catenin also promotes EndMT and ECM remodeling. Activation of the Wnt/β-catenin pathway in PAF ultimately promotes ECM remodeling. Additionally, in PAH, Wnt/PCP signaling is inhibited in PAECs and pericytes, suppressing EndMT. Naked cuticle homolog 1 and ponatinib mitigate PH by inhibiting Wnt/β-catenin pathway. PASMC pulmonary artery smooth muscle cell, PAEC pulmonary artery endothelial cell, PAF pulmonary artery fibroblast, BMPR2 bone morphogenetic protein receptor type 2, PCP planar cell polarity, EndMT endothelial-to-mesenchymaltransition, α-SMA α-smooth muscle actin, IPAH idiopathic pulmonary arterial hypertension, ECM extracellular matrix, TCF4 transcription factor 4, ChemR23 chemerin chemokine-like receptor 1, RvE1 Resolvin E1, CTEPH chronic thromboembolic pulmonary hypertension, SM22 smooth muscle protein 22, PH-LHD left ventricular secondary pulmonary hypertension, Su/Hx SU5416-hypoxia, CTGF connective tissue growth factor, WISP-1 Wnt-induced signaling protein 1, PCNA proliferating cell nuclear antigen, Egr-2 early growth response 2, LRP5/6 low-density lipoprotein-related receptors 5 and 6, FN1 fibronectin1, ERK extracellular signal-regulated kinase, ROR2 receptor tyrosine kinase-like orphan receptor type 2, COL1 type I collagen, Drp1 dynamin-related protein 1, FABP5 fatty acid-binding protein 5, OPA optic atrophy 1, OPN osteopontin
